Pathway: 1,4-dihydroxy-2-naphthoate biosynthesis
Organism: Natronomonas pharaonis (strain ATCC 35678 / DSM 2160 / CIP 103997 / JCM 8858 / NBRC 14720 / NCIMB 2260 / Gabara) (Halobacterium pharaonis)

Class: Quinol/quinone metabolism

Sub-pathway: 1,4-dihydroxy-2-naphthoate from chorismate
Step 2 of 7: 2-succinyl-5-enolpyruvyl-6-hydroxy-3-cyclohexene-1-carboxylate synthase, gene menD (NP_2726A), UniProt Q3IQZ0, EC 2.2.1.9
  isochorismate + 2-oxoglutarate + H(+) = 5-enolpyruvoyl-6-hydroxy-2-succinyl-cyclohex-3-ene-1-carboxylate + CO2 [RHEA:25593]
  Cofactors: Mg(2+), Mn(2+), thiamine diphosphate
  Evidence for the pathway: by sequence model
